# Nucleoplasm
Organism: Homo sapiens
Source: HPA subcellular, additional location

Members (758):
1. AATF, ABCC5, ABCC6, ABCG2, ABHD5, ABHD6, ABLIM2, ABR, ACAT2, ACKR2, ACOD1, ACOT7, ACOT9, ACSL5, ACTL10, ACYP1, ADAMTS13, ADAR, ADCY8, ADD1, ADGRG5, ADPRH, AFDN, AHCYL2, AHR, AKR1A1, AKR1B1, AKT2, ALAS1, ALDH8A1, ALG14, AMBN, AMOT, AMT, ANGPTL8, ANKAR, ANKMY2, ANKRD1, ANKRD30B, ANKRD54, ANO1, ANO2, ANXA1, ANXA13, AP2A2, AP5Z1, APLP1, ARFIP1, ARHGEF11, ARHGEF12
2. ARHGEF5, ARID4B, ARL14EP, ARMCX2, ARRB2, ARSK, ASAP3, ASB7, ASCC2, ASS1, ASTN2, ASZ1, ATG10, ATG2A, ATP13A5, ATP6V1A, ATP6V1D, ATP6V1G1, AZGP1, BAALC, BANK1, BCL10, BCR, BDH1, BET1L, BIRC2, BLZF1, BMERB1, BMP7, BMX, BOC, BPGM, BRD10, BRICD5, BRWD1, BTG2, BYSL, C10orf90, C11orf54, C18orf32, C1orf94, C3orf38, C8orf48, CACYBP, CAND1, CAPN12, CASP1, CASP3, CASP6, CAVIN4
3. CBLB, CCDC107, CCDC112, CCDC122, CCDC125, CCDC183, CCDC198, CCDC27, CCDC28A, CCDC3, CCDC62, CCDC8, CCDC86, CCDC87, CCDC88B, CCKAR, CCT4, CD163L1, CD274, CD34, CDH10, CDH17, CDIP1, CDK19, CDPF1, CEACAM19, CELSR1, CENPB, CENPI, CENPT, CEP152, CEP20, CERT1, CFAP61, CHRM4, CIAPIN1, CLCA2, CLIC2, CLINT1, CLXN, CMPK2, COA6, COG5, COL28A1, COQ7, COX15, CPA3, CRADD, CRIPT, CRPPA
4. CRYAA, CSRNP3, CSRP3, CTAG2, CTDSPL, CXADR, CYB5R2, CYP20A1, CYTH3, CYTIP, DACT3, DAG1, DAGLB, DAP, DARS2, DCUN1D4, DCUN1D5, DDX21, DFFB, DHRS2, DHX58, DIPK1A, DIRAS1, DKC1, DMRTA2, DNLZ, DNTTIP1, DPH6, DPY19L2, DRG2, DSEL, DTNA, DUSP2, EARS2, EBLN2, ECM1, ECSCR, EDC4, EIF2B2, EIF3B, EIF3L, EIF4E, ELF4, ELP1, ELP2, EMC6, EN1, ENPP5, EPB41L4A, EPHB2
5. EPN3, ERP29, ESR1, ESRP1, EXOSC1, EXOSC5, EXOSC9, FAH, FAHD1, FAM114A1, FAM133A, FAM133B, FAM135B, FAM171A1, FAM177A1, FAM20B, FAM20C, FAM234A, FAM47E, FAM83F, FAM89A, FASTKD1, FBL, FBLL1, FBXO21, FBXW11, FDPS, FKBP4, FLI1, FNDC7, FRMD4A, FURIN, FYB1, GABRA1, GABRA2, GABRA3, GADD45GIP1, GAL3ST1, GALNT14, GALNT7, GARNL3, GCC2, GCNT4, GDNF, GET3, GFM1, GFRA1, GFUS, GGA1, GGPS1
6. GGT7, GIMAP2, GIPC1, GJA1, GLDC, GLIPR1, GLTPD2, GOLGA3, GOLGA4, GOLT1B, GP9, GPALPP1, GPATCH4, GPC4, GPR107, GPR183, GPR50, GPR87, GPRASP2, GPRASP3, GPRIN3, GPSM1, GRHPR, GRIK5, GRPEL1, GRWD1, GSE1, GSTT2, GSTT2B, GSTZ1, GTPBP6, GYG2, HACL1, HAS1, HBZ, HCRTR2, HDAC6, HDDC2, HEBP1, HECTD4, HELQ, HEPACAM2, HERC6, HFE, HGH1, HIGD1A, HILPDA, HLA-DPB1, HOXC10, HPDL
7. HPGD, HPGDS, HSP90AA1, HSPB2, HSPB8, HSPH1, HYCC2, IFITM2, IL17RD, IL2RG, INTS10, INTS11, INTS3, IPO9, IRAK1, IRF6, IRX1, ITGB3, ITPRID2, IVD, JAM2, JAML, JKAMP, KATNA1, KATNAL2, KCMF1, KCNG4, KCNK17, KCNS1, KCNT1, KDM4A, KDM6A, KIAA0930, KIFAP3, KLC3, KLHL17, KLHL23, KPNA6, KRT15, KYNU, L3MBTL3, LDB3, LEG1, LENG1, LGALS2, LGMN, LGR6, LHFPL4, LINGO2, LONP1
8. LRIG2, LRP4, LRRC27, LRRC41, LRRIQ3, LSG1, LSM3, LTA4H, LTB4R2, LTV1, LURAP1L, LYZ, MAGI1, MANBAL, MAPKBP1, MARK2, MBLAC2, MCF2, MCIDAS, MCM3AP, MCOLN1, MEAF6, METTL22, MFAP3, MFSD10, MFSD8, MICB, MICOS13, MIF, MKRN3, MMP15, MPND, MPO, MPP7, MRPL2, MRPL52, MSANTD2, MTAP, MTIF3, MUS81, MYCN, MYO1G, MYO5C, NACAD, NAGK, NCBP1, NCLN, NDUFA9, NDUFB5, NDUFB6
9. NEUROG3, NFATC1, NFU1, NGDN, NHLH2, NHSL1, NHSL2, NHSL3, NIBAN2, NKAPL, NKRF, NLE1, NOC3L, NOC4L, NOL6, NOP14, NOP58, NOS1, NOVA1, NPM1, NPTXR, NQO2, NRARP, NRP2, NSD3, NUDT7, NUP62, NXPE3, OAT, OGFRL1, OPA3, OR13C2, OR13C5, OR13C9, OSR2, PADI1, PADI3, PAGE3, PAOX, PAPSS1, PAX9, PCDHB15, PCDHGB2, PCMTD1, PCMTD2, PCYT2, PDCD5, PDCD6, PDCL, PDCL3
10. PDE4A, PDF, PDGFRL, PDHB, PDZRN3, PEG10, PER1, PES1, PEX11B, PEX2, PHGDH, PHLDA1, PHOSPHO2, PHYHIP, PIGO, PIGQ, PIP5K1A, PITPNC1, PKP2, PKP3, PLA2G4F, PLAA, PLAAT5, PLCG2, PLD3, PLEKHA8, PLEKHO2, PLOD1, PLPP4, PLPP7, PMS1, PNMA1, PNO1, PNPLA2, POC1B, POF1B, POLR1F, PPIB, PPL, PPM1E, PPM1L, PPP1R18, PPP1R21, PPP1R8, PRDM1, PRDM15, PRDM5, PRDM8, PRELID1, PRIMPOL
11. PRKRA, PRORP, PRRG1, PRRT3, PRXL2B, PSMG2, PSRC1, PTDSS1, PTGES3, PTMS, PTPRA, PTPRD, PUM1, PYHIN1, QSOX2, R3HCC1, R3HDML, RAB11FIP2, RAD51B, RBKS, RBM23, RBM43, RBP1, RDX, RERE, RHOXF2, RHOXF2B, RIIAD1, RIMS3, RNASE1, RNF141, RNF146, RNF216, RNH1, ROM1, RPAIN, RPL22, RPL27, RPS6KA1, RPUSD4, RRM2, RRP1B, RSKR, RTKN, RUBCN, S100Z, SALL2, SAMSN1, SCP2, SDC3
12. SDHAF4, SEC22C, SEMA3E, SENP3, SERINC2, SERTAD1, SESN1, SF3A3, SGF29, SGK3, SGMS2, SH3GLB2, SHMT1, SIAH1, SIAH3, SIGLEC11, SLC12A1, SLC16A7, SLC25A10, SLC25A18, SLC25A22, SLC25A32, SLC25A36, SLC25A44, SLC26A11, SLC2A11, SLC30A5, SLC35C2, SLC38A7, SLC39A5, SLC39A7, SLC40A1, SLC44A1, SLC45A3, SLC5A12, SLC6A9, SLC7A4, SLC9A1, SLX9, SMAP, SMAP2, SMDT1, SMURF1, SNAPC1, SNCAIP, SNF8, SNRK, SNTG2, SNX22, SP100
13. SP5, SPATA2, SPATA6, SPINK13, SPINK4, SPINT1, SPRY1, SPTBN4, SRP14, SS18L2, SSPN, SSTR2, ST6GAL2, ST6GALNAC1, ST6GALNAC4, STAG3, STARD13, STAT5A, STIP1, STK40, STRN, STX5, STYK1, SULT1B1, SURF2, TAF1B, TAX1BP1, TBC1D14, TBC1D19, TBC1D28, TCL1A, TCTN1, TDRD7, TERB2, TEX13C, TGOLN2, THAP2, THAP6, THEMIS, TIGD4, TIMM29, TIMMDC1, TJP2, TKFC, TM4SF5, TM7SF3, TMA16, TMC5, TMCO6, TMEM116
14. TMEM126A, TMEM154, TMEM178A, TMEM184C, TMEM192, TMEM201, TMEM254, TMEM70, TMOD2, TNFAIP8L3, TNFRSF19, TNFRSF25, TNPO3, TOE1, TP53BP1, TRABD2B, TRAK1, TRAPPC2, TRAPPC2B, TRAPPC9, TRDN, TRIM27, TRIM33, TRIM72, TRIP10, TRMT1, TRMT10C, TRMT112, TSACC, TSEN15, TSFM, TSHZ2, TTBK1, TTC31, TTC32, TTI1, TTI2, TTL, TUBGCP2, TUSC1, TUT7, UBE2O, UBE2S, UBE2T, UBXN1, UCHL1, UGP2, UIMC1, UNC79, URM1
15. USP10, USP27X, USP35, VAMP8, VAX1, VGLL4, VIRMA, VN1R1, VPS54, VPS9D1, VWA5B2, WBP1L, WDR3, WIPI2, WNT2B, XIRP1, XIRP2, XRN2, YIPF3, YIPF5, YPEL5, YWHAQ, ZBED3, ZC3H12A, ZCCHC10, ZCCHC24, ZDHHC8, ZFAT, ZFHX2, ZFYVE28, ZG16B, ZMYM1, ZMYND8, ZNF10, ZNF142, ZNF16, ZNF2, ZNF224, ZNF239, ZNF385A, ZNF503, ZNF514, ZNF582, ZNF593, ZNF599, ZNF625, ZNF626, ZNF668, ZNF684, ZNF71
16. ZNF710, ZNF778, ZNF80, ZNF839, ZNF860, ZNF865, ZSCAN1, ZSCAN25